Organism: Escherichia coli K-12 MG1655
Source: RegulonDB 14.5
Location: 4040906-4041999, reverse strand
Promoter sequences: the transcription start is the capital letter

Genes in order:
1. mobA (b3857): molybdenum cofactor guanylyltransferase
2. mobB (b3856): molybdopterin-guanine dinucleotide biosynthesis adaptor protein

Transcription units:
- mobA, mobB, from promoter mobAp1, start -31 from mobA, sequence cattcagacgtttacatttcatagtgatgctccttactcttgagacagacacgttagcagGgtcaatcccacaataaaaga. Weak evidence, PMID 7551035, 33136147, 12754220.
- mobA, mobB, from promoter mobAp2, start -122 from mobA, sequence aaacctgactctttcgccagtttctgcaaaaattgcagcaggttaaggtctggctcttttTgccaggctggctggaggagt. Weak evidence, PMID 7551035, 33136147, 12754220.

Operon: mobAB
